Synechococcus elongatus PCC 7942: enzymatic reactions outside pathways, EC 5.99

Source: SynelCyc

Reactions:
- a negatively supercoiled DNA <=> a relaxed DNA (EC 5.99.1.2; 5.99.1.2-RXN)
   enzyme: DNA topoisomerase IV, subunit A, encoded by parC (SYNPCC7942_1694)
   enzyme: DNA topoisomerase, encoded by topA (SYNPCC7942_1416); evidence: experimental, PMID 9503631
- a double stranded DNA + ATP <=> a negatively supercoiled DNA + ADP + phosphate (EC 5.99.1.3; 5.99.1.3-RXN)
   enzyme: DNA gyrase, encoded by gyrA (SYNPCC7942_0254) + gyrB (SYNPCC7942_2491)
